Causal activity model. Organism: Homo sapiens.

1. hormone activity, enabled by AVP [direct assay: PMID 33742150]
   input: AVPR2 [PMID 33742150]
   occurs in: extracellular region [PMID 33713620]
   part of: renal water absorption [PMID 33742150]
   directly positively regulates (+) step 2 (AVPR2 vasopressin receptor activity) [direct assay: PMID 33742150]

2. vasopressin receptor activity, enabled by AVPR2 [direct assay: PMID 33742150]
   input: GNAS [PMID 33742150]
   occurs in: plasma membrane [PMID 33742150]
   part of: adenylate cyclase-activating G protein-coupled receptor signaling pathway (part of renal water absorption) [PMID 33742150]
   directly positively regulates (+) step 3 (GNAS G protein activity) [direct assay: PMID 37963465]

3. G protein activity, enabled by GNAS [direct assay: PMID 17110384]
   occurs in: cytoplasmic side of plasma membrane [PMID 12135370]
   part of: adenylate cyclase-activating G protein-coupled receptor signaling pathway [PMID 17110384]
   directly positively regulates (+) step 4 (ADCY6 adenylate cyclase activity) [direct assay: PMID 17110384]

4. adenylate cyclase activity, enabled by ADCY6 [direct assay: PMID 17916776, PMID 23842570]
   output: 3',5'-cyclic AMP [PMID 17916776, PMID 23842570]
   part of: adenylate cyclase-activating G protein-coupled receptor signaling pathway [PMID 17110384]

Gene products: ADCY6, AVP, AVPR2, GNAS

Model: AVPR2 -mediated signaling G-alpha-s ("stimulatory", activating adenylate cyclase) following activation by vasopressin (AVP) (Human).